RASSF5
Type: protein
Organism: Homo sapiens
Identifier: Q8WWW0
Protein name: Ras association domain-containing protein 5

Targets:
- RASSF5 up-regulates the activity of KRAS by binding. PMID 22195963
- RASSF5 up-regulates the activity of RASSF1 by binding. PMID 22195963